DLGAP1
Type: protein
Organism: Homo sapiens
Identifier: O14490
Protein name: DLG-associated protein 1

Curated causal relations that act on it:
DLG4 (MAGUK scaffold protein DLG4) up-regulates the activity of DLGAP1 by relocalization.
  Evidence (PMID 18923512; Homo sapiens; brain): Similarly to CASK, PSD95 binds to intracellular adaptor proteins, and especially to GKAP (a protein that binds to the guanylate-kinase domain of PSD95), which, in turn, binds to SHANK proteins (Fig. 1b).

CAMK2A (Calcium/calmodulin-dependent protein kinase type II subunit alpha) destabilizes DLGAP1 by phosphorylation at Ser356 (KAMGDEDsGDSDTSP).
  Evidence (PMID 23143515; in vitro): CaMKIIα activated by the NMDA receptor phosphorylates GKAP Ser54 to induce polyubiquitination of GKAP.

CDK5 (Cyclin-dependent kinase 5) destabilizes DLGAP1 by phosphorylation at Ser77 (FPRRHYTsQQELKDE).
  Evidence (PMID 21829588; Homo sapiens): Taken together, these sets of data suggest that Abeta triggers the phosphorylation of GKAP by cdk5 at the serine residues S77 and S111 that in turn are crucial for GKAP degradation.